Type: protein
Organism: Homo sapiens

Curated causal relations that act on it:
- DTD1 (D-aminoacyl-tRNA deacylase 1) up-regulates the activity of [this protein] by binding.
  Evidence (PMID 25258324; in vitro; done): The DNA unwinding element (DUE)-binding protein (DUE-B) binds to replication origins coordinately with the minichromosome maintenance (MCM) helicase and the helicase activator [this protein] in vivo, and loads [this protein] onto chromatin in Xenopus egg extracts. In egg extracts alanine mutation of the DUE-B C-terminal phosphorylation sites blocks [this protein] loading and inhibits DNA replication. The effects of DUE-B C-terminal phosphorylation reveal a novel S phase kinase regulatory mechanism for [this protein] loading and MCM helicase activation.

Regulated entity: CDC45
Identifier: O75419
Protein name: Cell division control protein 45 homolog